Resistance of ERBB2 KD mutants to AEE788

Organism: Homo sapiens
Source: Reactome R-HSA-9665250

Part of: Drug resistance in ERBB2 KD mutants

This pathway describes resistance of ERBB2 KD mutants to tyrosine kinase inhibitor AEE788 (Kancha et al. 2011).
PMID: 22046346

Steps:

(1) Resistant ERBB2 KD mutants do not bind AEE788
The following ERBB2 KD mutants are resistant to AEE788:
ERBB2 L755P (Kancha et al. 2011);
ERBB2 L755S (Kancha et al. 2011);
ERBB2 V777L (Kancha et al. 2011);
ERBB2 T798M (Kancha et al. 2011);
ERBB2 T862A (Kancha et al. 2011);
Failed reaction: it does not take place, and no products form. Normal inputs: AEE788 [cytosol] + ERBB2 KD mutants (AEE788 resistant):ERBIN:HSP90:CDC37 [plasma membrane]
Where:
  AEE788 = AEE788 [Guide to Pharmacology:7643]
  ERBB2 KD mutants (AEE788 resistant):ERBIN:HSP90:CDC37 = complex of HSP90, CDC37 homodimer, ERBIN, ERBB2 KD mutants (AEE788 resistant)
  HSP90 = complex of 2 HSP90AA1(2-732)
  CDC37 homodimer = complex of 2 CDC37
  ERBB2 KD mutants (AEE788 resistant) = any of ERBB2 L755P, ERBB2 L755S, ERBB2 V777L, ERBB2 T798M, ERBB2 T862A
PMID: 22046346

Members (4): CDC37, ERBB2, ERBIN, HSP90AA1